RIF1: pathway-derived functional interactions
Reactome functional interaction network. Organism: Homo sapiens.

- RIF1 is functionally linked, without direction, to [same complex, shared input] ATM, DCLRE1C, H2AX, H3-4, H4C1, HERC2, KAT5, MDC1, MRE11, NBN, NSD2, PAXIP1, PIAS4, RAD50, RNF168, RNF8, TP53BP1, UBE2N, UBE2V2.
- RIF1 is functionally linked, without direction, to [shared input] ABRAXAS1, BABAM1, BABAM2, BARD1, BRCA1, BRCC3, UIMC1, XRCC5, XRCC6.